Organism: Helicobacter pylori (strain Shi470)

Sub-pathway: CoA from (R)-pantothenate
Step 4 of 5: Phosphopantetheine adenylyltransferase, gene coaD (HPSH_07555), UniProt B2UVM0, EC 2.7.7.3
  (R)-4'-phosphopantetheine + ATP + H(+) = 3'-dephospho-CoA + diphosphate [RHEA:19801]
  Cofactors: Mg(2+)
  Location: Cytoplasm
  Evidence for the pathway: by sequence model

Pathway: coenzyme A biosynthesis (cofactor biosynthesis) in Helicobacter pylori (strain Shi470).
